Effect of four different chemicals on inflammation-associated insulin signaling pathway in HepG2 cells
Cell lysis-free quantum dot multicolor cellular imaging-based mechanism study for TNF-α-induced insulin resistance. Min Jung Kim, et al. J Nanobiotechnology. 2015;13:4. PMC4310030, F1

Effect of four different chemicals on inflammation-associated insulin signaling pathway in HepG2 cells. The QDot HCS assay was developed for various key kinases involved in inflammation-associated IR that are indicated with a red arrow and validated by specific inhibitors and anti-inflammatory drugs as shown. The p38α, JNK1, and IKKβ involved in the inflammatory pathway and IRS1ser307, IRS1tyr, FOXO1, and GSK3β associated with the insulin signaling pathway were simultaneously monitored by QDot multicolor cellular imaging.
